7-hydroxystaurosporine
Rattus norvegicus, Comparative Toxicogenomics Database, MeSH C054852

Effects on cell and tissue processes:
- [7-hydroxystaurosporine results in increased cellular response to X-ray] which results in increased cell death, in Embryo, Mammalian, Fibroblasts, Cell Line, Transformed (PMID 11278490)
- 7-hydroxystaurosporine results in increased cellular response to X-ray, in Embryo, Mammalian, Fibroblasts, Cell Line, Transformed (PMID 11278490)
- [7-hydroxystaurosporine results in increased cellular response to X-ray] which affects mitotic G2 phase, in Embryo, Mammalian, Fibroblasts, Cell Line, Transformed (PMID 11278490)
- [7-hydroxystaurosporine results in increased cellular response to X-ray] which affects the expression of CHEK1 protein, in Embryo, Mammalian, Fibroblasts, Cell Line, Transformed (PMID 11278490)
- [7-hydroxystaurosporine results in increased cellular response to X-ray] which affects the phosphorylation of CDK1 protein, in Embryo, Mammalian, Fibroblasts, Cell Line, Transformed (PMID 11278490)
